Pathway figure: Stem cell migration
Paper: Potential Mechanisms and Perspectives in Ischemic Stroke Treatment Using Stem Cell Therapies. Guoyang Zhou, et al. Front Cell Dev Biol. 2021;9:646927. PMC8047216, F1
Text mining of the figure suggests these Homo sapiens genes: CXCL11, CXCR3, CCR3, CXCR4, CCR4, BDNF, EPO

Caption: Mechanisms of stem cell migration. Adhesion between stem cells and endothelial cells increases after IS due to the increased expression of E-selectin, P-selectin, and VACM. CXCL-11 released from stem cells can bind CXCR-3 and increase the permeability of the BBB by opening the TJs under the activation of the ERK1/2 signaling pathway. Administered stem cells can migrate to the ischemic lesion by the gradient of SDF-1 through the activation of the PI3K/AKT signaling pathway. The proliferation and migration of endogenous NSCs increase due to BDNF and EPO after IS. Abbreviations: IS, ischemic stroke; VCAM, vascular cell adhesion molecule; CXCL, C-X-C motif ligand; CXCR, C-X-C motif chemokine receptor; EPO, erythropoietin; HIF, hypoxia-inducible factor; SDF, stromal cell-derived factor; PI3K, phosphoinositide-3-kinase; NSCs, neural stem cells; TJs, tight junctions.
